A lipid-related gene of Rattus norvegicus (LIPID MAPS Proteome Database).

Summary: nuclear orphan receptor; may be involved in modulating 9-cis-retinoic acid signaling by interacting with retinoic acid receptor (RXR) [RGD, Feb 2006]
Function: Nuclear receptor. Binds preferentially to double- stranded oligonucleotide direct repeats having the consensus half- site sequence 5'-AGGTCA-3' and 4-nt spacing (DR-4). Regulates cholesterol uptake through MYLIP-dependent ubiquitination of LDLR, VLDLR and LRP8; DLDLR and LRP8. Interplays functionally with RORA for the regulation of genes involved in liver metabolism (By similarity)
Similarity: Belongs to the nuclear hormone receptor family. NR1 subfamily
Similarity: Contains 1 nuclear receptor DNA-binding domain
Subcellular Location: Nucleus {ECO:0000255 PROSITE- ProRule:PRU00407}.
Subunit: Forms a heterodimer with RXR.
Reactome pathways: Gene Expression; Generic Transcription Pathway; Nuclear Receptor transcription pathway
GO function: ligand-activated sequence-specific DNA binding RNA polymerase II transcription factor activity (IEA); retinoid X receptor binding (IDA); RNA polymerase II core promoter proximal region sequence-specific DNA binding (IMP); RNA polymerase II core promoter proximal region sequence-specific DNA binding transcription factor activity involved in positive regulation of transcription (IDA); sequence-specific transcription regulatory region DNA binding RNA polymerase II transcription factor recruiting transcription factor activity (IDA); steroid hormone receptor activity (IEA); zinc ion binding (IEA)
GO process: cellular lipid metabolic process (IEA); negative regulation of cholesterol storage (IEA); negative regulation of gene expression (IDA); negative regulation of lipid transport (IEA); negative regulation of pinocytosis (IEA); negative regulation of transcription, DNA-templated (IEA); positive regulation of cellular protein metabolic process (IEA); positive regulation of cholesterol efflux (IEA); positive regulation of fatty acid biosynthetic process (IEA); positive regulation of gene expression (IDA); positive regulation of lipoprotein lipase activity (IEA); positive regulation of transcription from RNA polymerase II promoter (IDA); positive regulation of triglyceride biosynthetic process (IEA); regulation of cholesterol homeostasis (ISS); retinoic acid receptor signaling pathway (IDA)
GO component: cytoplasm (IEA); nucleus (IEA)
Domains: Liver X receptor; Nuclear hormone receptor, ligand-binding; Nuclear hormone receptor, ligand-binding, core; Steroid hormone receptor; Zinc finger, NHR/GATA-type; Zinc finger, nuclear hormone receptor-type

The entry described above is Nr1h2, nuclear receptor subfamily 1, group H, member 2 (Rattus norvegicus).